Ligand: SNAP-5114
Type: synthetic organic

Targets:
1. GAT2 [Slc6a13] (inhibitor, inhibition, selective; pIC50 4.7; rat; PMID 7874447)
2. GAT3 (inhibitor, inhibition, selective; pIC50 5.2; PMID 7874447)